Organism: Escherichia coli O17:K52:H18 (strain UMN026 / ExPEC)

Sub-pathway: lipid IV(A) from (3R)-3-hydroxytetradecanoyl-[acyl-carrier-protein] and UDP-N-acetyl-alpha-D-glucosamine
Step 1 of 6: Acyl-[acyl-carrier-protein]--UDP-N-acetylglucosamine O-acyltransferase, gene lpxA (ECUMN_0178), UniProt B7N848, EC 2.3.1.129
  a (3R)-hydroxyacyl-[ACP] + UDP-N-acetyl-alpha-D-glucosamine = a UDP-3-O-[(3R)-3-hydroxyacyl]-N-acetyl-alpha-D-glucosamine + holo-[ACP] [RHEA:67812]
  Location: Cytoplasm
  Function: Involved in the biosynthesis of lipid A, a phosphorylated glycolipid that anchors the lipopolysaccharide to the outer membrane of the cell.
  Evidence for the pathway: by sequence model
Step 2 of 6: UDP-3-O-acyl-N-acetylglucosamine deacetylase, gene lpxC (ECUMN_0096), UniProt B7N7W9, EC 3.5.1.108
  a UDP-3-O-[(3R)-3-hydroxyacyl]-N-acetyl-alpha-D-glucosamine + H2O = a UDP-3-O-[(3R)-3-hydroxyacyl]-alpha-D-glucosamine + acetate [RHEA:67816]
  Cofactors: Zn(2+)
  Function: Catalyzes the hydrolysis of UDP-3-O-myristoyl-N-acetylglucosamine to form UDP-3-O-myristoylglucosamine and acetate, the committed step in lipid A biosynthesis.
  Evidence for the pathway: by sequence model
Step 4 of 6: UDP-2,3-diacylglucosamine hydrolase, gene lpxH (ECUMN_0564), UniProt B7N978, EC 3.6.1.54
  UDP-2-N,3-O-bis[(3R)-3-hydroxytetradecanoyl]-alpha-D-glucosamine + H2O = 2-N,3-O-bis[(3R)-3-hydroxytetradecanoyl]-alpha-D-glucosaminyl 1-phosphate + UMP + 2 H(+) [RHEA:25213]
  Cofactors: Mn(2+)
  Location: Cell inner membrane; Peripheral membrane protein; Cytoplasmic side
  Function: Hydrolyzes the pyrophosphate bond of UDP-2,3-diacylglucosamine to yield 2,3-diacylglucosamine 1-phosphate (lipid X) and UMP by catalyzing the attack of water at the alpha-P atom. Involved in the biosynthesis of lipid A, a phosphorylated glycolipid that anchors the lipopolysaccharide to the outer membrane of the cell.
  Evidence for the pathway: by sequence model
Step 5 of 6: Lipid-A-disaccharide synthase, gene lpxB (ECUMN_0179), UniProt B7N849, EC 2.4.1.182
  2-N,3-O-bis[(3R)-3-hydroxytetradecanoyl]-alpha-D-glucosaminyl 1-phosphate + UDP-2-N,3-O-bis[(3R)-3-hydroxytetradecanoyl]-alpha-D-glucosamine = lipid A disaccharide (E. coli) + UDP + H(+) [RHEA:22668]
  a lipid X + a UDP-2-N,3-O-bis[(3R)-3-hydroxyacyl]-alpha-D-glucosamine = a lipid A disaccharide + UDP + H(+) [RHEA:67828]
  Evidence for the pathway: by sequence model
Step 6 of 6: Tetraacyldisaccharide 4'-kinase, gene lpxK (ECUMN_1108), UniProt B7NAR4, EC 2.7.1.130
  a lipid A disaccharide + ATP = a lipid IVA + ADP + H(+) [RHEA:67840]
  Evidence for the pathway: by sequence model

Pathway: lipid IV(A) biosynthesis (glycolipid biosynthesis) in Escherichia coli O17:K52:H18 (strain UMN026 / ExPEC).
